A mathematical model

Compartments: cytoplasm (size 7.64e-13) GO:0005737; endoplasmic reticulum (size 2.8e-13) GO:0005783

Species
- Cytosolic ADP: symbol ADP_cyt; in cytoplasm; initial 3067.9; CHEBI:16761; KEGG C00008
- Cytosolic ATP: symbol ATP_cyt; in cytoplasm; initial 932.1; CHEBI:15422; KEGG C00002
- Cytosolic Calcium: symbol Ca_cyt; in cytoplasm; initial 0.085; CHEBI:29108; KEGG C00076
- ER Calcium: symbol Ca_er; in endoplasmic reticulum; initial 22.8; CHEBI:29108; KEGG C00076
- Cytosolic IP3: symbol IP3_cyt; in cytoplasm; initial 0.33; CHEBI:16595; KEGG C01245
- Cytosolic Sodium: symbol Na_cyt; in cytoplasm; initial 9858; CHEBI:29101; KEGG C01330

Reactions
1. ATP_Ca_dependent_consumption: Cytosolic ATP => (nothing)
   modifier: Cytosolic Calcium (raises the rate)
   rate = Cytoplasm * katpca * Ca_cyt * ATP_cyt
   GO:0030899
2. ATP_Capump: Cytosolic ATP => (nothing)
   rate = I_CaPump / F
   EC 3.6.3.8, GO:0005388
3. ATP_Jerp: Cytosolic ATP => (nothing)
   rate = Cytoplasm * Jerp / 2
   EC 3.6.3.8, GO:0005388
4. ATP_NaKATPase: Cytosolic ATP => (nothing)
   rate = I_NaK / F
   EC 3.6.3.9, GO:0005391
5. ATP_consumption: Cytosolic ATP => (nothing)
   rate = Cytoplasm * katp * ATP_cyt
   GO:0006200
6. ATP_production: (nothing) => Cytosolic ATP
   modifier: Cytosolic ADP (raises the rate)
   rate = Cytoplasm * kadp * ADP_cyt
   GO:0006754
7. Calcium_cyt_Icapump: Cytosolic Calcium => (nothing)
   rate = fi * 2 * I_CaPump / (2 * F)
   EC 3.6.3.8, GO:0005388, GO:0005524
8. Calcium_cyt_Inaca: (nothing) => Cytosolic Calcium
   rate = fi * 2 * I_NaCa / (2 * F)
   GO:0005432
9. Calcium_cyt_Ivca: (nothing) => Cytosolic Calcium
   rate = fi * (-I_Vca) / (2 * F)
   GO:0005245
10. Calcium_cyt_Jerp: 0.01 Cytosolic Calcium => 0.03 ER Calcium
   rate = Cytoplasm * Jerp
   EC 3.6.3.8, GO:0005388, GO:0005524
11. Calcium_cyt_Jout: 0.03 ER Calcium => 0.01 Cytosolic Calcium
   rate = Jout
   GO:0007204, GO:0005220
12. Calcium_cyt_sequestration: Cytosolic Calcium => (nothing)
   rate = Cytoplasm * ksg * Ca_cyt
   GO:0051208
13. IP3_degradation: Cytosolic IP3 => (nothing)
   rate = Cytoplasm * kdip * IP3_cyt
14. IP3_synthesis: (nothing) => Cytosolic IP3
   modifier: Cytosolic Calcium (raises the rate)
   rate = Cytoplasm * kip * Ca_cyt^2 / (Ca_cyt^2 + Kipca^2)
   EC 3.1.4.11, GO:0004435
15. Na_Icran: (nothing) => Cytosolic Sodium
   rate = (-I_CRAN) / F
   GO:0005227
16. Na_Ina: (nothing) => Cytosolic Sodium
   rate = (-I_Na) / F
   GO:0005248
17. Na_Inaca: Cytosolic Sodium => (nothing)
   rate = 3 * I_NaCa / F
   GO:0005432
18. Na_Inak: Cytosolic Sodium => (nothing)
   rate = 3 * I_NaK / F
   EC 3.6.3.9, GO:0005391

Rules and equations
- d(V)/dt = (0 - (I_Vca + I_CaPump + I_NaCa + I_CRAN + I_Na + I_NaK + I_KDr + I_KCa + I_KATP)) / Cm
- d(n)/dt = (n_infinity - n) / tau_n
- ADP_cyt = 4000 - ATP_cyt
- Vca = TV / 2 * ln(Ca_ec / Ca_cyt)
- Vk = TV * ln(K_ec / K_cyt)
- Vna = TV * ln(Na_ec / Na_cyt)
- pvca = 1 / (1 + exp((Vcah - V) / Kcah))
- p_CRAN = V - V_CRAN
- I_CaPump = Pmcap * Ca_cyt^2 / (Kcap^2 + Ca_cyt^2)
- f_5 = f5_ast * exp(V / (2 * TV))
- b_5 = b5_ast * exp((-V) / (2 * TV))
- I_Vca = gmvca * 1 / (1 + exp((Vcah - V) / Kcah)) * (V - TV / 2 * ln(Ca_ec / Ca_cyt))
- Jout = (Pleak + Pip3 * O_infinity) * (Ca_er - Ca_cyt)
- B2 = b_2 * (4000 - ATP_cyt)
- B3 = b_3 * Na_ec^3
- B4 = b_4 * P
- f_Ca = Ca_cyt^4 / (Ca_cyt^4 + Kkca^4)
- B6 = b_6 * Ksup^2
- tau_n = c / (exp((V - Vtau) / a) + exp((Vtau - V) / b))
- F5 = f5_ast * exp(V / (2 * TV)) * ATP_cyt
- n_infinity = 1 / (1 + exp((Vn - V) / Sn))
- F4 = f_4 * K_ec^2
- Jerp = Pcaer * Ca_cyt^2 / (Ca_cyt^2 + Kcarp^2)
- I_KDr = gmKDr * n * (V - TV * ln(K_ec / K_cyt))
- I_Na = gmna * 1 / (1 + exp((104 + V) / 8)) * (V - TV * ln(Na_ec / Na_cyt))
- I_NaK = Pnak * (f_1 * Na_cyt^3 * f_2 * f_3 * f_4 * K_ec^2 * f5_ast * exp(V / (2 * TV)) * ATP_cyt * f_6 - b_1 * b_2 * (4000 - ATP_cyt) * b_3 * Na_ec^3 * b_4 * P * b5_ast * exp((-V) / (2 * TV)) * b_6 * Ksup^2) / D
- D = f_2 * f_3 * f_4 * K_ec^2 * f5_ast * exp(V / (2 * TV)) * ATP_cyt * f_6 + b_1 * f_3 * f_4 * K_ec^2 * f5_ast * exp(V / (2 * TV)) * ATP_cyt * f_6 + b_1 * b_2 * (4000 - ATP_cyt) * f_4 * K_ec^2 * f5_ast * exp(V / (2 * TV)) * ATP_cyt * f_6 + b_1 * b_2 * (4000 - ATP_cyt) * b_3 * Na_ec^3 * f5_ast * exp(V / (2 * TV)) * ATP_cyt * f_6 + b_1 * b_2 * (4000 - ATP_cyt) * b_3 * Na_ec^3 * b_4 * P * f_6 + b_1 * b_2 * (4000 - ATP_cyt) * b_3 * Na_ec^3 * b_4 * P * b5_ast * exp((-V) / (2 * TV))
- I_KATP = gmkatp * (0.08 * (1 + 0.33 * (4000 - ATP_cyt) / Kdd) + 0.89 * (0.165 * (4000 - ATP_cyt) / Kdd)^2) / ((1 + 0.165 * (4000 - ATP_cyt) / Kdd)^2 * (1 + 0.135 * (4000 - ATP_cyt) / Ktd + 0.05 * ATP_cyt / Ktt)) * (V - TV * ln(K_ec / K_cyt))
- O_infinity = Ca_cyt * IP3_cyt^3 / ((Ca_cyt + Krca) * (IP3_cyt^3 + Kip3^3))
- I_KCa = gmkca * Ca_cyt^4 / (Ca_cyt^4 + Kkca^4) * (V - TV * ln(K_ec / K_cyt))
- I_CRAN = (-gm_CRAN) / (1 + exp((Ca_er - Kcar) / 3)) * (V - V_CRAN) * (V - TV * ln(Na_ec / Na_cyt))
- I_NaCa = gnaca * Ca_cyt^5 * (V - TV * (3 * ln(Na_ec / Na_cyt) - ln(Ca_ec / Ca_cyt))) / (Ca_cyt^5 + Knaca^5)
- Okatp = (0.08 * (1 + 0.33 * (4000 - ATP_cyt) / Kdd) + 0.89 * (0.165 * (4000 - ATP_cyt) / Kdd)^2) / ((1 + 0.165 * (4000 - ATP_cyt) / Kdd)^2 * (1 + 0.135 * (4000 - ATP_cyt) / Ktd + 0.05 * ATP_cyt / Ktt))
- F1 = f_1 * Na_cyt^3
- pna = 1 / (1 + exp((104 + V) / 8))
- f_CRAN = (-gm_CRAN) / (1 + exp((Ca_er - Kcar) / 3))
- Vnaca = TV * (3 * ln(Na_ec / Na_cyt) - ln(Ca_ec / Ca_cyt))

Parameters
Ca_ec = 2600; Cm = 6158; F (Faraday's constant) = 9.6485e+16; K_cyt = 132400; K_ec = 8000; Kcah = 9.5; Kcap = 0.1; Kcar = 200; Kcarp = 0.5; Kdd = 17; Kip3 = 3.2; Kipca (half activation cytosolic Ca) = 0.4
Kkca = 0.1; Knaca = 0.75; Krca = 0.077; Ksup = 150400; Ktd = 26; Ktt = 1; Na_ec = 140000; P = 4950; Pcaer = 0.105; Pip3 = 1.2e-15; Pleak = 1e-16; Pmcap = 2000
Pnak = 600; Sn = 7; TV = 26.73; V = -60.9; V_CRAN = 0; Vcah = -19; Vn = -14; Vtau = -75; a = 65; b = 20; b5_ast = 0.03; b_1 = 100
b_2 = 0.0001; b_3 = 1.72e-17; b_4 = 0.0002; b_6 = 6e-07; c = 20; f5_ast = 0.002; f_1 = 2.5e-10; f_2 = 10; f_3 = 0.172; f_4 = 1.5e-08; f_6 = 11.5; fer = 0.03
fi = 0.01; gmKDr = 3000; gm_CRAN = 0.7; gmkatp = 24000; gmkca = 130; gmna = 1200; gmvca = 770; gnaca = 271; kadp (ATP production rate constant) = 0.00037; katp (Rate constant of ATP consumption) = 5e-05; katpca (Ca dependent ATP consumption) = 5e-05; kdip (IP3 degradation rate constant) = 4e-05
kip (IP3 production rate constant) = 0.0003; ksg = 0.0001; n = 0.00123

This is fridlyand1 (SBML model, repository ICB-DCM/solverstudy).